Ligand: Creatine
Organism: Mus musculus

Receptors in cell-cell communication lists:
Slc16a12 (Monocarboxylate transporter 12): listed by MEBOCOST; metabolite transporter; PMID 23578822